Organism: Staphylococcaceae
Source: RegPrecise 3
Regulator type: Transcription factor
Regulation mode: repressor
Genomes: Staphylococcus aureus subsp. aureus N315 (3 genes); Staphylococcus epidermidis ATCC 12228 (3 genes); Staphylococcus haemolyticus JCSC1435 (6 genes); Staphylococcus saprophyticus subsp. saprophyticus ATCC 15305 (5 genes); Staphylococcus carnosus subsp. carnosus TM300 (3 genes); Macrococcus caseolyticus JCSC5402 (4 genes)
Most common sites: TTATGAAAACGCATGCATTT, GTAGGTAACCGTTAAAATAA, TCATGTAAGCGGTTACATAA, TTATGTAACGGGTTACATAT, ATATGAAAACGGTTACATAA, ATATGAAAGCGTATACATAT

Regulated gene orthologs, most conserved first:
- rbsD (D-ribose pyranase (D-ribose mutarotase) (EC 5.5.1.n1)): 5 of 6 genomes (SA0259, SE2087, SH0176, SSP1395, Sca_2420)
- rbsK (Ribokinase (EC 2.7.1.15)): 5 of 6 genomes (SA0258, SE2086, SH0175, Sca_2419, MCCL_0349)
- rbsU (Putative ribose uptake protein RbsU, GRP transporter family (TC 2.A.7.5)): 3 of 6 genomes (SA0260, SE2088, Sca_2421)
- rbsR2 (Transcriptional repressor of ribose utilization RbsR2, LacI family): 3 of 6 genomes (SH0174, SSP1396, MCCL_0348)
- rbsA (Ribose ABC transport system, ATP-binding protein RbsA (TC 3.A.1.2.1)): 2 of 6 genomes (SH0177, SSP1394)
- rbsC (Ribose ABC transport system, permease protein RbsC (TC 3.A.1.2.1)): 2 of 6 genomes (SH0178, SSP1393)
- rbsB (Ribose ABC transport system, periplasmic ribose-binding protein RbsB (TC 3.A.1.2.1)): 2 of 6 genomes (SH0179, SSP1392)

Regulog: RbsR2 - Staphylococcaceae
Biological process: Ribose utilization
Effector: Ribose
Regulator family: LacI
